Peptidoglycan biosynthesis in Bacillus pumilus (strain SAFR-032)

Class: Cell wall biogenesis

Member: D-alanine--D-alanine ligase, gene ddl (BPUM_0427), UniProt A8FA55, EC 6.3.2.4
  2 D-alanine + ATP = D-alanyl-D-alanine + ADP + phosphate + H(+) [RHEA:11224]
  Cofactors: Mg(2+), Mn(2+)
  Location: Cytoplasm
  Evidence for the pathway: by sequence model
Member: Phospho-N-acetylmuramoyl-pentapeptide-transferase, gene mraY (BPUM_1412), UniProt A8FCX8, EC 2.7.8.13
  UDP-N-acetyl-alpha-D-muramoyl-L-alanyl-gamma-D-glutamyl-meso-2,6-diaminopimeloyl-D-alanyl-D-alanine + di-trans,octa-cis-undecaprenyl phosphate = di-trans,octa-cis-undecaprenyl diphospho-N-acetyl-alpha-D-muramoyl-L-alanyl-D-glutamyl-meso-2,6-diaminopimeloyl-D-alanyl-D-alanine + UMP [RHEA:28386]
  Cofactors: Mg(2+)
  Location: Cell membrane; Multi-pass membrane protein
  Function: Catalyzes the initial step of the lipid cycle reactions in the biosynthesis of the cell wall peptidoglycan: transfers peptidoglycan precursor phospho-MurNAc-pentapeptide from UDP-MurNAc-pentapeptide onto the lipid carrier undecaprenyl phosphate, yielding undecaprenyl-pyrophosphoryl-MurNAc-pentapeptide, known as lipid I.
  Evidence for the pathway: by sequence model
Member: UDP-N-acetylenolpyruvoylglucosamine reductase, gene murB (BPUM_1416), UniProt A8FCY2, EC 1.3.1.98
  UDP-N-acetyl-alpha-D-muramate + NADP(+) = UDP-N-acetyl-3-O-(1-carboxyvinyl)-alpha-D-glucosamine + NADPH + H(+) [RHEA:12248]
  Cofactors: FAD
  Location: Cytoplasm
  Evidence for the pathway: by sequence model
Member: UDP-N-acetylmuramate--L-alanine ligase, gene murC (BPUM_2626), UniProt A8FGB7, EC 6.3.2.8
  UDP-N-acetyl-alpha-D-muramate + L-alanine + ATP = UDP-N-acetyl-alpha-D-muramoyl-L-alanine + ADP + phosphate + H(+) [RHEA:23372]
  Location: Cytoplasm
  Evidence for the pathway: by sequence model
Member: UDP-N-acetylmuramoylalanine--D-glutamate ligase, gene murD (BPUM_1413), UniProt A8FCX9, EC 6.3.2.9
  UDP-N-acetyl-alpha-D-muramoyl-L-alanine + D-glutamate + ATP = UDP-N-acetyl-alpha-D-muramoyl-L-alanyl-D-glutamate + ADP + phosphate + H(+) [RHEA:16429]
  Location: Cytoplasm
  Function: Cell wall formation. Catalyzes the addition of glutamate to the nucleotide precursor UDP-N-acetylmuramoyl-L-alanine (UMA).
  Evidence for the pathway: by sequence model
Member: UDP-N-acetylglucosamine--N-acetylmuramyl-(pentapeptide) pyrophosphoryl-undecaprenol N-acetylglucosamine transferase, gene murG (BPUM_1415), UniProt A8FCY1, EC 2.4.1.227
  di-trans,octa-cis-undecaprenyl diphospho-N-acetyl-alpha-D-muramoyl-L-alanyl-D-glutamyl-meso-2,6-diaminopimeloyl-D-alanyl-D-alanine + UDP-N-acetyl-alpha-D-glucosamine = di-trans,octa-cis-undecaprenyl diphospho-[N-acetyl-alpha-D-glucosaminyl-(1->4)]-N-acetyl-alpha-D-muramoyl-L-alanyl-D-glutamyl-meso-2,6-diaminopimeloyl-D-alanyl-D-alanine + UDP + H(+) [RHEA:31227]
  Location: Cell membrane; Peripheral membrane protein; Cytoplasmic side
  Function: Cell wall formation. Catalyzes the transfer of a GlcNAc subunit on undecaprenyl-pyrophosphoryl-MurNAc-pentapeptide (lipid intermediate I) to form undecaprenyl-pyrophosphoryl-MurNAc-(pentapeptide)GlcNAc (lipid intermediate II).
  Evidence for the pathway: by sequence model
Member: Glutamate racemase, gene murI (BPUM_2493), UniProt A8FFY8, EC 5.1.1.3
  L-glutamate = D-glutamate [RHEA:12813]
  Evidence for the pathway: by sequence model
